Biosynthesis of Poly-(3-hydroxybutyrate) under the Control of an Anaerobically Induced Promoter by Recombinant Escherichia coli from Sucrose
Biosynthesis of Poly-(3-hydroxybutyrate) under the Control of an Anaerobically Induced Promoter by Recombinant Escherichia coli from Sucrose. Fangting Wu, et al. Molecules. 2022 Jan;27(1):294. PMC8746831, F1

The biosynthetic pathway of PHB with flux distribution in E. coli using sucrose as a sole carbon source.
